xpo1b (ZFIN:ZDB-GENE-070530-6)
Organism: Danio rerio
Type: Gene Ontology causal activity model

Annotated activities:
- xpo1b acts causally upstream of or within response to yeast [PMID 23947337]